NELFB: pathway-derived functional interactions
Reactome functional interaction network. Organism: Homo sapiens.

- NELFB acts on [activation] BAX.
- NELFB is acted on by [catalysis, same complex, shared input] CCNK, CCNT1, CCNT2, CDK9.
- NELFB is functionally linked, without direction, to [same complex, shared input] AFF4, CCNH, CDC73, CDK12, CDK7, CTDP1, CTR9, EAF1, EAF2, ELL, ELOA, ELOA2, ELOB, ELOC, ERCC2, ERCC3, GTF2F1, GTF2F2, GTF2H1, GTF2H2, GTF2H3, GTF2H4, GTF2H5, IWS1, LEO1, MLLT1, MLLT3, MNAT1, NCBP1, NCBP2, NELFA, NELFCD, NELFE, NTRK3, PAF1, POLR2A, POLR2B, POLR2C, POLR2D, POLR2E, POLR2F, POLR2G, POLR2H, POLR2I, POLR2J, POLR2K, POLR2L, RTF1, SKIC8, SSRP1, SUPT16H, SUPT4H1, SUPT5H, SUPT6H, TCEA1.